Organism: Escherichia coli K-12 MG1655
EC: 3.2.2.8
Location: Cytoplasmic
General function: Involved in hydrolase activity, hydrolyzing N-glycosyl compounds
Specific function: Hydrolyzes cytidine or uridine to ribose and cytosine or uracil, respectively. Has a clear preference for cytidine over uridine. Strictly specific for ribonucleosides. Has a low but significant activity for the purine nucleoside xanthosine

Reactions:
Cytidine + Water => Cytosine + Ribose (R02137; PMID 21988831)
Water + Uridine => Ribose + Uracil (PMID 21988831)
Adenosine + Water => Adenine + Ribose (R01245; PMID 21988831)
Water + Inosine => Hypoxanthine + Ribose (R01770; PMID 21988831)
A pyrimidine nucleoside + Water => Ribose + a pyrimidine base

Metabolites:
Adenine; Adenosine; Cytidine; Cytosine; Guanine; Guanosine; Hypoxanthine; Inosine; Ribose; Uracil; Uridine; Water

Gene Ontology:
Function: catalytic activity; hydrolase activity; hydrolase activity, acting on glycosyl bonds; hydrolase activity, hydrolyzing N-glycosyl compounds

References:
PMID 9278503, PMID 15130467, PMID 16738553, PMID 11027694

Protein: Pyrimidine-specific ribonucleoside hydrolase rihB (rihB, b2162, UniProt P33022); also called Cytidine/uridine-specific hydrolase